Glycogen biosynthesis in Salmonella agona (strain SL483)

Class: Glycan biosynthesis

Member: Glycogen synthase, gene glgA (SeAg_B3736), UniProt B5F8Q1, EC 2.4.1.21
  [(1->4)-alpha-D-glucosyl](n) + ADP-alpha-D-glucose = [(1->4)-alpha-D-glucosyl](n+1) + ADP + H(+) [RHEA:18189]
  Evidence for the pathway: by sequence model
Member: Glucose-1-phosphate adenylyltransferase, gene glgC (SeAg_B3737), UniProt B5F8Q2, EC 2.7.7.27
  alpha-D-glucose 1-phosphate + ATP + H(+) = ADP-alpha-D-glucose + diphosphate [RHEA:12120]
  Regulation: Allosterically activated by fructose-1,6-bisphosphate (F16BP) and inhibited by AMP.
  Function: Involved in the biosynthesis of ADP-glucose, a building block required for the elongation reactions to produce glycogen. Catalyzes the reaction between ATP and alpha-D-glucose 1-phosphate (G1P) to produce pyrophosphate and ADP-Glc.
  Evidence for the pathway: by sequence model
